Glycine biosynthesis in Anaplasma phagocytophilum (strain HZ)

Class: Amino-acid biosynthesis

Sub-pathway: glycine from L-serine
Step 1 of 1: Serine hydroxymethyltransferase, gene glyA (APH_0154), UniProt Q2GLH3, EC 2.1.2.1
  (6R)-5,10-methylene-5,6,7,8-tetrahydrofolate + glycine + H2O = (6S)-5,6,7,8-tetrahydrofolate + L-serine [RHEA:15481]
  Cofactors: pyridoxal 5'-phosphate
  Location: Cytoplasm
  Function: Catalyzes the reversible interconversion of serine and glycine with tetrahydrofolate (THF) serving as the one-carbon carrier. This reaction serves as the major source of one-carbon groups required for the biosynthesis of purines, thymidylate, methionine, and other important biomolecules. Also exhibits THF-independent aldolase activity toward beta-hydroxyamino acids, producing glycine and aldehydes, via a retro-aldol mechanism.
  Evidence for the pathway: by sequence model
